Target: TMEM43
Organism: Homo sapiens
Identifier: Q9BTV4
Protein name: Transmembrane protein 43

Regulation collected from pathway and interaction resources:
- AR (Androgen receptor) regulates transcription of TMEM43 [HTRIdb; PMID 20610535]
- Binding partners, no direction known: CFTR [HINT, SPIKE; PMID 17110338, 26618866, 17145710]; FDFT1 [HPRD, SPIKE; PMID 16169070]; GRAMD2B [HINT, HuRI, IntAct; PMID 26871637, 32296183]

Intercellular roles and location: intracellular, plasma membrane, transmembrane